Protein: VPS4A (vacuolar protein sorting 4 homolog A)
Organism: Homo sapiens
Source: PhosphoSitePlus regulatory sites
Protein type: EC 3.6.4.6; Vesicle
UniProt: Q9UN37

Modified sites with a known effect (2):
- K23 ubiquitylation: ATEEDKAkNYEEALR | function: molecular association, regulation; ubiquitination; enzymatic activity, induced | protein binding: CHMP1B (induced) | note: interaction after HCV infection, enhances VPS4A ATPase activity, release of HCV particles | PMID 35044214
- K121 ubiquitylation: MGAVVMEkPNIRWND | function: molecular association, regulation; ubiquitination; enzymatic activity, induced | protein binding: CHMP1B (induced) | note: interaction after HCV infection, enhances VPS4A ATPase activity, release of HCV particles | PMID 35044214
